Organism: Mus musculus
Source: miRTarBase
Content: experimentally tested microRNA to target interactions; genes are those of the organism named

Weak evidence from HITS-CLIP聽, PMID 24038734 (1):
Ehd3

microRNA: hsa-miR-4522
